Reaction: Roquefortine D (MNXM1100613) + Reduced flavin (MNXM728242) + O2 (MNXM735438) = (4E)-4-(1H-Imidazol-5-ylmethylidene)-9-(2-methylbut-3-en-2-yl)-2,5,16-triazatetracyclo[7.7.0.02,7.010,15]hexadeca-10,12,14-triene-3,6-dione (MNXM1100969) + Flavin (MNXM729101) + 2 H2O (WATER)
Not balanced or not checked.

The same reaction in each source database:
- ModelSEED: O2 + Reduced flavin + roquefortine D = 2 H2O + H+ + Flavin + roquefortine C

Names: cytochrome P450 dependent roquefortine D oxidoreductase

Source identifiers: ModelSEED rxn43761
MetaNetX MNXR185358
